PRSS8: pathway-derived functional interactions
Reactome functional interaction network. Organism: Homo sapiens.

PRSS8 acts on [catalysis] FLG.